# Protease 2 (ptrB, b1845, UniProt P24555)

Organism: Escherichia coli K-12 MG1655
EC: 3.4.21.83
General function: serine-type exopeptidase activity
Specific function: Cleaves peptide bonds on the C-terminal side of lysyl and argininyl residues.

## Gene Ontology
Function: cytoplasm; serine-type endopeptidase activity; serine-type exopeptidase activity